Regulon: IlvY regulon
Species: Shewanella amazonensis SB2B
Database: RegPrecise 3
Biological process: Branched-chain amino acid biosynthesis
Effector: Acetohydroxybutyrate; 2-Acetolactate
Regulator family: LysR
Regulator locus tag: Sama_3283
Regulog: IlvY - Shewanellaceae
Regulator type: Transcription factor
Regulation mode: activator (repressor)
Size: 2 genes in 2 operons
Method: comparative genomics reconstruction; positions are relative to the first gene's start codon

Regulated operons:
- ilvC. Sites: GTTGCAAAAATTGAAAT at -149 (score 5); ATATCATTTTGAGCAAT at -118 (score 4.6). Genes: ilvC (Sama_3282): Ketol-acid reductoisomerase (EC 1.1.1.86).
- ilvY. Sites: ATTGCTCAAAATGATAT at -114 (score 4.6); ATTTCAATTTTTGCAAC at -83 (score 5). Genes: ilvY (Sama_3283): HTH-type transcriptional regulator IlvY.
